Type: synthetic organic, approved drug

Targets:
1. amylase alpha 2A (inhibitor, inhibition; pIC50 4.4; pig; PMID 23102653)
2. maltase-glucoamylase [Mgam] (inhibitor, inhibition; pKi 7.6-8.1; mouse; PMID 21669536)

Ligand: acarbose